Amino acid transporters

Organism: Bacillus subtilis 168
Source: SubtiWiki functional category

Parent categories: Cellular processes > Transporters > Transporters/ other

Sub-categories: Solute:sodium symporter family; APC superfamily; Sodium-solute symporter; Alanine or glycine cation symporter family; BCAA transporters; Dicarboxylate/amino acid:cation symporter; Additional amino acid transporters

Genes and their functions:
- alsT (BSU_18120): uptake of glutamine
   product: putative glutamine transporter
   localization: cell membrane (according to Swiss-Prot), membrane [PMID 18763711]
- glnT (BSU_02420): glutamine uptake
   product: glutamine transporter (proton symport)
   localization: cell membrane (according to UniProt)
- gltT (BSU_10220): glutamate and aspartate uptake
   product: major Na+-coupled glutamate/ aspartate symport protein
   reaction: uptake of glutamate and aspartate; uptake of glyphosate and glufosinate [PMID 30666812]
   effectors: aspartate uptake is competitively inhibited by glutamate [PMID 29995990]
   kinetics: Km values: 37 +/- 5 µM for glutamate, 41 +/- 9 µM for aspartate [PMID 25344233]; KS for glutamate:; - 300 nM (at external KCl concentration of 0.1 mM) [PMID 33481774]; - 60 nM (at external KCl concentration of 5 mM) [PMID 33481774]
   localization: cell membrane [PMID 18763711]
- opuE (BSU_06660): compatible solute transport
   product: proline transporter
   localization: cell membrane (according to UniProt)
- putP (BSU_03220): proline uptake
   product: high affinity proline permease
   reaction: uptake of proline coupled to the uptake of sodium ions
   localization: cell membrane (according to UniProt)
- yodF (BSU_19580): unknown
   reaction: in some database, the protein is annotated as being similar to proline permease, however, it is not involved in proline transport [PMID 24142252]
   localization: membrane [PMID 18763711]
- ywcA (BSU_38240): unknown
   reaction: the protein is involved in acetate transport [PMID 26060272]; the protein is not involved in proline transport [PMID 24142252]
   localization: cell membrane (according to UniProt)
- alsT (BSU_18120): uptake of glutamine
   product: putative glutamine transporter
   localization: cell membrane (according to Swiss-Prot), membrane [PMID 18763711]
- glnT (BSU_02420): glutamine uptake
   product: glutamine transporter (proton symport)
   localization: cell membrane (according to UniProt)
- yflA (BSU_07750): protection against paraquat stress
   localization: cell membrane (according to UniProt)
- yrbD (BSU_27810): uptake of alanine
   product: sodium/proton-dependent alanine transporter
- aapA (BSU_27090): amino acid uptake
   product: amino acid permease
- aimA (BSU_02120): low affinity uptake of serine, glutamate, asparagine, glycine, alanine, and beta-alanine
   product: amino acid importer A
   reaction: uptake of serine [PMID 32743959], glutamate [PMID 33481774], asparagine [PMID 38193659], glycine [PMID 38470260], diaminopropionate [PMID 38470260], alanine [PMID 38470260], and beta-alanine [PMID 38470260] (symport with H+)
   kinetics: KS for glutamate:; - 3.2 mM (at external KCl concentration of 0.1 mM) [PMID 33481774]; - 2.3 mM (at external KCl concentration of 5 mM) [PMID 33481774]
   localization: membrane [PMID 18763711]
- aimB (BSU_02060): uptake of threonine and serine
   product: amino acid permease
   reaction: uptake of threonine and serine [PMID 32743959], (symport with H+); uptake of diaminopropionate [PMID 38470260], (symport with H+)
   localization: cell membrane (according to UniProt)
- alaP (BSU_30530): uptake of D- and L-alanine and of ß-alanine
   product: alanine permease
   reaction: uptake of D- and L-alanine and of ß-alanine [PMID 38470260, 33155333]
   localization: Cell membrane (according to UniProt)
- bcaP (BSU_09460): uptake of branched-chain amino acids, threonine, serine, and asparagine
   product: amino acid transporter
   reaction: high affinity uptake of isoleucine and valine [PMID 25645558], (symport with H+); uptake of threonine [PMID 32743959], (symport with H+); uptake of serine [PMID 32743959], (symport with H+); uptake of asparagine [PMID 38193659], (symport with H+); uptake of diaminopropionic acid [PMID 38470260], (symport with H+)
   localization: cell membrane [PMID 18763711]
- gabP (BSU_06310): utilization of gamma-amino butyric acid
   product: gamma-aminobutyrate permease
   reaction: uptake of gamma-amino butyrate [PMID 24142252]; minor transporter for proline (allows growth with proline in the absence of the major transporters putP and opuE) [PMID 24142252]
   localization: cell membrane (according to UniProt)
- gerAB (BSU_33060): germination response to alanine
   product: alanine sensor of the nutrient-gated gerAA-gerAB-gerAC ion channel
   reaction: the gerAA-gerAB-gerAC ion channel releases ions from the spore core in response to L-alanine to trigger Germination [PMID 37104613]; triggers premature germination in response to morphological defects during sporulation [PMID 28605069]; binding of Li+ to trigger germination [PMID 40013823]
   localization: predicted to be an integral membrane protein with ten membrane-spanning helices [PMID 21378181]; inner spore membrane [PMID 26731423]
- gerBB (BSU_35810): germination
   product: part of the putative nutrient-gated gerBA-gerBB-gerBC ion channel
   reaction: the gerBA-gerBB-gerBC ion channel likely releases ions from the spore core in response to asparagine, glucose, fructose and K+ to trigger Germination, this requires the gerK locus [PMID 37104613]
   localization: spore inner membrane [PMID 21696470]
- gerKB (BSU_03720): germination
   product: part of the putative nutrient-gated gerKA-gerKB-gerKC ion channel
   reaction: the gerKA-gerKB-gerKC ion channel likely releases ions from the spore core in response to asparagine, glucose, fructose and K+ to trigger Germination, this requires the gerB locus [PMID 37104613]
   localization: spore inner membrane [PMID 21696470]
- hutM (BSU_39390): histidine uptake
   product: histidine permease
   localization: cell membrane (according to UniProt)
- rocC (BSU_37760): arginine, ornithine and citrulline uptake
   product: major transporter for arginine
   reaction: uptake of arginine [PMID 38483038]
   localization: cell membrane (according to UniProt)
- rocE (BSU_40330): arginine, ornithine and citrulline uptake
   product: amino acid permease
   localization: cell membrane (according to UniProt),  membrane associated [PMID 18763711]
- steT (BSU_12860): exchange of serine and threonine
   product: serine/ threonine exchanger transporter
   localization: cell membrane (according to UniProt)
- ybgF (BSU_02400): unknown
   localization: cell membrane (according to UniProt)
- ycgH (BSU_03110): unknown
   localization: cell membrane (according to UniProt)
- ydgF (BSU_05620): unknown
   localization: cell membrane (according to UniProt)
- yecA (BSU_06550): unknown
   localization: cell membrane (according to UniProt)
- yfkT (BSU_07760): germination
   product: part of the yfkQ-yfkR-yfkT germinant receptor
   localization: cell membrane (according to UniProt)
- yndE (BSU_17760): germination
   product: part of the yndD-yndE-yndF germinant receptor
   localization: cell membrane (according to UniProt)
- yvbW (BSU_34010): unknown
   product: putative leucine permease
   localization: cell membrane (according to UniProt)
- yveA (BSU_34470): unknown
   product: similar to aspartate/ glutamate transporter
   localization: cell membrane (according to UniProt)
- yvsH (BSU_33330): uptake of lysine
   product: putative lysine transporter
   localization: cell membrane [PMID 18763711]
- braB (BSU_29600): uptake of branched-chain amino acids
   product: branched-chain amino acid transporter
   reaction: high affinity uptake of isoleucine and valine [PMID 25645558]
   localization: cell membrane [PMID 39869651]
- brnQ (BSU_26690): uptake of valine and isoleucine
   product: branched-chain amino acid transporter
   reaction: high affinity uptake of isoleucine and valine [PMID 25645558]
- dctP (BSU_04470): uptake of succinate, fumurate, malate and oxaloacetate
   product: C4-dicarboxylate transport protein
   reaction: uptake of succinate, fumurate, malate and oxaloacetate via proton symport [PMID 20363944]; acts as co-sensor for dctS  [PMID 24375102]
   localization: cell membrane (according to Swiss-Prot)
- gltP (BSU_02340): unknown
   product: similar to H+/glutamate symporter
   reaction: uptake of glyphosate [PMID 30666812]
   localization: cell membrane (according to UniProt)
- gltT (BSU_10220): glutamate and aspartate uptake
   product: major Na+-coupled glutamate/ aspartate symport protein
   reaction: uptake of glutamate and aspartate; uptake of glyphosate and glufosinate [PMID 30666812]
   effectors: aspartate uptake is competitively inhibited by glutamate [PMID 29995990]
   kinetics: Km values: 37 +/- 5 µM for glutamate, 41 +/- 9 µM for aspartate [PMID 25344233]; KS for glutamate:; - 300 nM (at external KCl concentration of 0.1 mM) [PMID 33481774]; - 60 nM (at external KCl concentration of 5 mM) [PMID 33481774]
   localization: cell membrane [PMID 18763711]
- tcyP (BSU_09130): cystine and diaminopimelate uptake
   product: cystine and diaminopimelate transporter
   reaction: cystine-proton symporter [PMID 15262924]; transport of diaminopimelate [PMID 29995990]
   kinetics: K(m) = 0.6 myM cystine [PMID 15262924]
   localization: membrane associated [PMID 18763711]
- opuE (BSU_06660): compatible solute transport
   product: proline transporter
   localization: cell membrane (according to UniProt)
- putP (BSU_03220): proline uptake
   product: high affinity proline permease
   reaction: uptake of proline coupled to the uptake of sodium ions
   localization: cell membrane (according to UniProt)
- yhjB (BSU_10450): unknown
- yodF (BSU_19580): unknown
   reaction: in some database, the protein is annotated as being similar to proline permease, however, it is not involved in proline transport [PMID 24142252]
   localization: membrane [PMID 18763711]
- ywcA (BSU_38240): unknown
   reaction: the protein is involved in acetate transport [PMID 26060272]; the protein is not involved in proline transport [PMID 24142252]
   localization: cell membrane (according to UniProt)
- yisU (BSU_10870): unknown
   product: putative arginine and lysine exporter
   localization: cell membrane (according to UniProt)
- ykvI (BSU_13710): unknown
   localization: cell membrane (according to UniProt)
- yuiF (BSU_32040): uptake of histidine
   product: potential histidine transporter
   reaction: uptake of histidine (based on similarity to the orthologue in Staphylococcus aureus [PMID 38227607]
   localization: cell membrane (according to UniProt)
